Type: small molecule
Organism: Homo sapiens

Targets:
[this small molecule] down-regulates LATS1 (indirect). PMID 22863277
[this small molecule] down-regulates LATS1/2 (protein family) (indirect). PMID 22863277
[this small molecule] down-regulates LATS2 (indirect). PMID 22863277
[this small molecule] down-regulates the activity of hsa-miR-122-5p (microRNA) (indirect). PMID 25965999
[this small molecule] up-regulates S1PR1 by chemical activation. PMID 16794003
[this small molecule] up-regulates the activity of S1PR2 by chemical activation. PMID 10617617
[this small molecule] up-regulates S1PR2 by chemical activation. PMID 16794003, PMID 23450633
[this small molecule] up-regulates the activity of S1PR3 by chemical activation. PMID 10617617
[this small molecule] up-regulates S1PR3 by chemical activation. PMID 16794003
[this small molecule] up-regulates the activity of S1PR4 by chemical activation. PMID 10753843

Regulator: sphingosine 1-phosphate
Identifier: CHEBI:37550